Organism: Geobacter sulfurreducens (strain ATCC 51573 / DSM 12127 / PCA)

Sub-pathway: D-glycero-alpha-D-manno-heptose 7-phosphate and D-glycero-beta-D-manno-heptose 7-phosphate from sedoheptulose 7-phosphate
Step 1 of 1: Phosphoheptose isomerase, gene gmhA (GSU2087), UniProt Q74BF4, EC 5.3.1.28
  2 D-sedoheptulose 7-phosphate = D-glycero-alpha-D-manno-heptose 7-phosphate + D-glycero-beta-D-manno-heptose 7-phosphate [RHEA:27489]
  Cofactors: Zn(2+)
  Location: Cytoplasm
  Evidence for the pathway: by sequence model

Pathway: D-glycero-D-manno-heptose 7-phosphate biosynthesis (carbohydrate biosynthesis) in Geobacter sulfurreducens (strain ATCC 51573 / DSM 12127 / PCA).
